Glycosylphosphatidylinositol-anchor biosynthesis in Chaetomium globosum (strain ATCC 6205 / CBS 148.51 / DSM 1962 / NBRC 6347 / NRRL 1970) (Soil fungus)

Class: Glycolipid biosynthesis

Member: GPI mannosyltransferase 2, gene GPI18, UniProt Q2GSI6, EC 2.4.1.-
  Location: Endoplasmic reticulum membrane; Multi-pass membrane protein
  Function: Mannosyltransferase involved in glycosylphosphatidylinositol-anchor biosynthesis. Transfers the second mannose to the glycosylphosphatidylinositol during GPI precursor assembly (By similarity).
Member: GPI-anchored wall transfer protein 1, gene GWT1, UniProt Q2HCW8, EC 2.3.-.-
  Location: Endoplasmic reticulum membrane; Multi-pass membrane protein
  Function: Probable acetyltransferase, which acetylates the inositol ring of phosphatidylinositol during biosynthesis of GPI-anchor.
Member: GPI ethanolamine phosphate transferase 1, gene MCD4, UniProt Q2H0X9, EC 2.-.-.-
  Location: Endoplasmic reticulum membrane; Multi-pass membrane protein
  Function: Ethanolamine phosphate transferase involved in glycosylphosphatidylinositol-anchor biosynthesis. Transfers ethanolamine phosphate to the first alpha-1,4-linked mannose of the glycosylphosphatidylinositol precursor of GPI-anchor (By similarity).
